p-aminobenzoyl-glutamate hydrolase complex
Organism: Escherichia coli K-12
Complex Portal accession: CPX-28
Also called: PABA-GLU hydrolase; PGH
Assembly: Heterodimer

Catalyzes the cleavage of the folate breakdown product p-aminobenzoyl-glutamate (PABA-GLU) to form p-aminobenzoate (PABA) and glutamate. Reduced derivatives of folic acid are required for biosynthesis of DNA, RNA, amino acids, and other important cellular components.

Properties: Molecular weight = 206 kDa. A secondary 400-500 kDa species has also been observed. Km value for PABA-GLU = 60 uM, specific activity = 63,300 nmol/min/mg.

Gene Ontology: para-aminobenzoyl-glutamate hydrolase activity (GO:0071713); folic acid catabolic process (GO:0046657); manganese ion binding (GO:0030145); catalytic complex (GO:1902494)

Components:
abgB (p-aminobenzoyl-glutamate hydrolase subunit B, UniProt P76052), 1 copy
abgA (p-aminobenzoyl-glutamate hydrolase subunit A, UniProt P77357), 1 copy

EC: 3.5.1
Evidence: physical interaction evidence used in manual assertion (ECO:0000353); intact:EBI-10053396
References: PMID 20190044